Enzyme: Deleted entry
EC 1.8.99.3
Class: Oxidoreductases > Acting on a sulfur group of donors > With unknown physiological acceptors

Comment
- Deleted entry: hydrogensulfite reductase, now known to be an in vitro artifact of EC 1.8.99.5, dissimilatory sulfite reductase

History
- EC 1.8.99.3 created 1986, deleted 2016
